Glycosaminoglycan Degradation

ModelSEED biochemistry holds 25 reactions in this class.

Broader classes: Polysaccharide Degradation; Polymeric Compound Degradation; Carbohydrate Degradation; Degradation/Utilization/Assimilation

Pathways whose reactions all fall in this class (7):
- chondroitin sulfate degradation (metazoa) (1 reactions)
- chondroitin sulfate degradation I (bacterial) (10 reactions)
- dermatan sulfate degradation (metazoa) (1 reactions)
- dermatan sulfate degradation I (bacterial) (5 reactions)
- heparan sulfate degradation (4 reactions)
- heparin degradation (6 reactions)
- hyaluronan degradation (3 reactions)